Regulon: Lp_3221 regulon
Species: Lactobacillus casei ATCC 334
Database: RegPrecise 3
Biological process: Sugar utilization
Regulator family: LacI
Regulator locus tag: LSEI_2103
Regulog: Lp_3221 - Lactobacillaceae
Regulator type: Transcription factor
Regulation mode: repressor
Size: 3 genes in 2 operons
Method: comparative genomics reconstruction; positions are relative to the first gene's start codon

Regulated operons:
Operon lp_3221
  Site: CTATGAAATCGATTCCATAC at -37 (score 6.3)
  lp_3221 (LSEI_2103): Predicted sugar utilization transcriptional regulator, LacI family
Operon agl4-scrT
  Site: ATATGGAATCGATACCACAT at -58 (score 6.5)
  agl4 (LSEI_2102): Oligo-1,6-glucosidase
  scrT (LSEI_2101): PTS system, sucrose-specific IIABC component (EC 2.7.1.69)
